Biosynthesis of corynazolicin in Corynebacterium urealyticum DSM 7111

Organism: Corynebacterium urealyticum DSM 7111 (NCBI taxon 1267754)
Biosynthetic class: ribosomal, RiPP (RiPP type LAP)
Locus: CP004085.1, positions 1876183-1882234. Evidence linking the locus to the compound: Enzymatic assays
Annotation: completeness complete, quality questionable.

Compounds
- corynazolicin: C55H56N18O9S7, 1336.2523 Da; SMILES O=C(NCC(NCC(O)=O)=O)C1=CSC(C2=CSC(C3=CSC(C4=CSC(C5=CSC([C@@H]6CCCN6C([C@@H](NC(C7=C(C)OC(C8=C(C)OC(C9=CSC(C%10=COC(C%11=CSC([C@@H](N(C)C)CCCNC(N)=N)=N%11)=N%10)=N9)=N8)=N7)=O)[C@H](CC)C)=O)=N5)=N4)=N3)=N2)=N1; bioactivity: antibacterial

Genes, in cluster order
- CU7111_1581 (AGE37167.1; 198 aa, + strand): hypothetical protein
- pznL (CU7111_1582, AGE37168.1; 235 aa, + strand): SAM-dependent methyltransferase. role: tailoring
- CU7111_1583 (AGE37169.1; 233 aa, + strand): hypothetical protein
- pznC (CU7111_1584, AGE37170.1; 323 aa, + strand): cyclodehydratase partner. predicted role: biosynthetic; domains Plantazolicin_C_RRE
- pznD (CU7111_1585, AGE37171.1; 464 aa, + strand): cyclodehydratase. role: tailoring (shown by activity assay); domains YcaO, TIGR03604
- pznB (CU7111_1586, AGE37172.1; 277 aa, + strand): FMN-dependent dehydrogenase. role: tailoring (shown by activity assay); domains PF00881
- pznE (CU7111_1587, AGE37173.1; 192 aa, + strand): protease. role: activation / processing

References: PMID 21950656